Chloramphenicol
Homo sapiens, Comparative Toxicogenomics Database, MeSH D002701

Chloramphenicol results in increased expression of mRNA:
- ALPL, COL1A1, ESR1 (PMID 22083529)
- MMP13, MMP3 (PMID 20338993)
- POLG, TFAM (PMID 22712077)
- ATG12 (PMID 17457038)
- RRM2B (PMID 21704725)
- TMPRSS2 (PMID 32808185)

Chloramphenicol results in decreased expression of mRNA:
- ACE2 (PMID 32808185)
- MMP10 (PMID 20338993)
- MT-ND1 (PMID 22712077)

Chloramphenicol results in increased expression of protein:
- CAT (PMID 18684218)
- CDKN2A (PMID 15905168)

Chloramphenicol results in decreased expression of protein:
- MT-CO1 (PMID 15905168)
- MT-CO2 (PMID 31915244)

Chloramphenicol results in decreased degradation of mRNA:
- CDKN1A (PMID 15905168)

Chloramphenicol results in decreased activity of protein:
- CYP2C19 (PMID 26599973)

Chloramphenicol results in increased secretion of protein:
- MMP13 (PMID 20338993)

Interactions in context:
- CDKN1A mutant form inhibits the reaction [Chloramphenicol inhibits the reaction [Mitomycin results in increased activity of CASP3 protein]] (PMID 15905168)
- Chloramphenicol inhibits the reaction [Mitomycin results in increased activity of CASP3 protein] (PMID 15905168)
- CDKN1A mutant form inhibits the reaction [Chloramphenicol inhibits the reaction [Mitomycin results in increased activity of PARP1 protein]] (PMID 15905168)
- Chloramphenicol results in increased expression of and affects the localization of CDKN1A protein (PMID 15905168)
- [Chloramphenicol results in decreased activity of CYP2C19 protein] which results in decreased metabolism of Omeprazole (PMID 26599973)
- Chloramphenicol inhibits the reaction [CYP3A4 protein results in increased oxidation of 7-benzyloxy-4-trifluoromethylcoumarin] (PMID 19299527)
- 2-(4-morpholinyl)-8-phenyl-4H-1-benzopyran-4-one inhibits the reaction [Chloramphenicol results in increased phosphorylation of JUN protein] (PMID 20338993)
- Chloramphenicol results in increased phosphorylation of and affects the localization of JUN protein (PMID 20338993)
- pyrazolanthrone inhibits the reaction [Chloramphenicol results in increased phosphorylation of JUN protein] (PMID 20338993)
- 2-(4-morpholinyl)-8-phenyl-4H-1-benzopyran-4-one inhibits the reaction [Chloramphenicol results in increased expression of MMP13 mRNA] (PMID 20338993)
- Curcumin inhibits the reaction [Chloramphenicol results in increased expression of MMP13 mRNA] (PMID 20338993)
- pyrazolanthrone inhibits the reaction [Chloramphenicol results in increased expression of MMP13 mRNA] (PMID 20338993)
- MTIF2 protein results in decreased susceptibility to Chloramphenicol (PMID 31915244)
- Chloramphenicol inhibits the reaction [Mitomycin results in increased activity of PARP1 protein] (PMID 15905168)
- Chloramphenicol inhibits the reaction [SLC22A7 protein results in increased transport of Tetracycline] (PMID 15901346)
- Chloramphenicol affects the reaction [SLC47A1 protein results in increased uptake of 1-Methyl-4-phenylpyridinium] (PMID 22419765)
- Chloramphenicol affects the reaction [SLC47A2 protein results in increased uptake of 1-Methyl-4-phenylpyridinium] (PMID 22419765)

Effects on cell and tissue processes:
- CDKN1A mutant form inhibits the reaction [Chloramphenicol inhibits the reaction [Mitomycin results in increased apoptotic process]], in Lung, Cell Line, Tumor (PMID 15905168)
- CDKN1A mutant form inhibits the reaction [Chloramphenicol inhibits the reaction [Mitomycin results in increased apoptotic process]], in Hep G2 Cells (PMID 15905168)
- Chloramphenicol inhibits the reaction [Mitomycin results in increased apoptotic process], in Lung, Cell Line, Tumor (PMID 15905168)
- Chloramphenicol inhibits the reaction [Mitomycin results in increased apoptotic process], in Hep G2 Cells (PMID 15905168)
- Chloramphenicol affects ATP biosynthetic process, in K562 Cells (PMID 31915244)
- [Chloramphenicol affects ATP biosynthetic process] which results in decreased abundance of Adenosine Triphosphate, in K562 Cells (PMID 31915244)
- Chloramphenicol inhibits the reaction [[Dapsone results in increased oxidation of Ferrous Compounds] which results in increased heme oxidation], in Erythrocytes (PMID 19998329)
- Chloramphenicol results in decreased leukocyte chemotaxis, in Neutrophils, Cells, Cultured (PMID 7236361)
- Chloramphenicol results in decreased oxidative phosphorylation, in K562 Cells, Mitochondria (PMID 31915244)
- [Chloramphenicol results in decreased oxidative phosphorylation] which results in decreased metabolism of Oxygen, in K562 Cells, Mitochondria (PMID 31915244)
- Chloramphenicol results in decreased positive regulation of oxidative phosphorylation, in Fibroblasts, Cells, Cultured (PMID 26369791)
- Chloramphenicol results in increased response to oxidative stress, in Neutrophils (PMID 18684218)
